MNXR169295: reaction in the MetaNetX namespace

Reaction: (5S)-hydroperoxy-18-hydroxy-(7E,9E,11Z,14Z,16E)-eicosapentaenoate = 18-HEPE + O2
Mass and charge balanced.
Compounds:
- (5S)-hydroperoxy-18-hydroxy-(7E,9E,11Z,14Z,16E)-eicosapentaenoate (MNXM1371244; chebi:90826), C20H29O5, charge -1, SMILES CCC(O)/C=C/C=C\C/C=C\C/C=C\C=C\[C@H](CCCC(=O)[O-])OO
- 18-HEPE (MNXM30196; chebi:90825), C20H29O3, charge -1, SMILES CCC(O)/C=C/C=C\C/C=C\C/C=C\C/C=C\CCCC(=O)[O-]
- O2 (MNXM735438; chebi:15379), O2, charge 0, SMILES O=O

The same reaction in each source database:
- Rhea 48860: 18-HEPE + O2 = (5S)-hydroperoxy-18-hydroxy-(7E,9E,11Z,14Z,16E)-eicosapentaenoate
